Relations of Homo sapiens RNA5SP237 in Comparative Toxicogenomics Database, through Pathway Commons

RNA5SP237 is affected by sodium arsenite [PMID 25879800].